KSP1 (SGD:S000001124)
Organism: Saccharomyces cerevisiae S288C
Type: Gene Ontology causal activity model

Annotated activities:
- KSP1 has mRNA binding [PMID 23222640]
- KSP1 acts in regulation of pseudohyphal growth [PMID 31455721]
- KSP1 acts in regulation of filamentous growth [PMID 18417610]
- KSP1 acts in regulation of translation in response to stress [PMID 31455721]
- KSP1 acts in intracellular protein localization [PMID 18417610]
- KSP1 acts in TOR signaling [PMID 22043304]
- KSP1 acts in negative regulation of macroautophagy [PMID 22447937]
- KSP1 has protein kinase activity [PMID 16319894]
Other statements:
- KSP1 (located in cytoplasm) [PMID 18417610]
- KSP1 (located in cytoplasmic stress granule) [PMID 23222640]
- KSP1 (located in cytoplasmic stress granule) [PMID 26777405]
- KSP1 (located in nucleus) [PMID 18417610]